A KEGG BRITE hierarchy (part 1 of 2)

Serine/threonine kinases: AGC group:
PKA family
  K04345 PKA; protein kinase A [EC:2.7.11.11]
  K19584 PRKX; protein kinase X [EC:2.7.11.11]
PKG family
  K07376 PRKG1; cGMP-dependent protein kinase 1 [EC:2.7.11.12]
  K19477 PRKG2; cGMP-dependent protein kinase 2 [EC:2.7.11.12]
PKC family [OT]
  K02677 PRKCA; classical protein kinase C alpha type [EC:2.7.11.13]
  K19662 PRKCB; classical protein kinase C beta type [EC:2.7.11.13]
  K19663 PRKCG; classical protein kinase C gamma type [EC:2.7.11.13]
  K06068 PRKCD; novel protein kinase C delta type [EC:2.7.11.13]
  K18050 PRKCE; novel protein kinase C epsilon type [EC:2.7.11.13]
  K18051 PRKCH; novel protein kinase C eta type [EC:2.7.11.13]
  K18052 PRKCQ; novel protein kinase C theta type [EC:2.7.11.13]
  K18952 PRKCZ; atypical protein kinase C zeta type [EC:2.7.11.13]
  K06069 PRKCI; atypical protein kinase C iota type [EC:2.7.11.13]
PKN family
  K06071 PKN1; serine/threonine-protein kinase N1 [EC:2.7.11.13]
  K23691 PKN2; serine/threonine-protein kinase N2 [EC:2.7.11.13]
  K23692 PKN3; serine/threonine-protein kinase N3 [EC:2.7.11.13]
AUR family [OT]
  K11481 AURKA; aurora kinase A [EC:2.7.11.1]
  K11479 AURKB; aurora kinase B [EC:2.7.11.1]
  K11480 AURKC; aurora kinase C [EC:2.7.11.1]
  K08850 AURKX; aurora kinase, other [EC:2.7.11.1]
PDK1 family
  K06276 PDPK1; 3-phosphoinositide dependent protein kinase-1 [EC:2.7.11.1]
AKT/PKB family
  K04456 AKT; RAC serine/threonine-protein kinase [EC:2.7.11.1]
  K19800 SCH9; serine/threonine protein kinase SCH9 [EC:2.7.11.1]
SGK family [OT]
  K13302 SGK1; serum/glucocorticoid-regulated kinase 1 [EC:2.7.11.1]
  K13303 SGK2; serum/glucocorticoid-regulated kinase 2 [EC:2.7.11.1]
  K13304 SGK3; serum/glucocorticoid-regulated kinase 3 [EC:2.7.11.1]
RSK family [OT]
  K04373 RPS6KA; ribosomal protein S6 kinase alpha-1/2/3/6 [EC:2.7.11.1]
  K16510 RPS6KA4, MSK2; ribosomal protein S6 kinase alpha-4 [EC:2.7.11.1]
  K04445 RPS6KA5, MSK1; ribosomal protein S6 kinase alpha-5 [EC:2.7.11.1]
  K04688 RPS6KB; ribosomal protein S6 kinase beta [EC:2.7.11.1]
  K20839 RSKL; ribosomal protein S6 kinase-like
  K22008 PSK1; serine/threonine-protein kinase Psk1 [EC:2.7.11.1]
NDR family
  K08790 STK38, NDR; serine/threonine kinase 38 [EC:2.7.11.1]
  K08791 LATS1_2, Wts; serine/threonine-protein kinase LATS1/2 [EC:2.7.11.1]
MAST family [OT]
  K08789 MAST, IREH1; MAST-subfamily protein kinase [EC:2.7.11.37]
  K16309 MASTL, GW; serine/threonine-protein kinase greatwall [EC:2.7.11.36]
  K12767 RIM15; serine/threonine-protein kinase RIM15 [EC:2.7.11.36]
YANK family
  K08793 STK32, YANK; serine/threonine kinase 32 [EC:2.7.11.1]
DMPK family [OT]
  K08788 DMPK; dystrophia myotonica-protein kinase [EC:2.7.11.1]
  K04514 ROCK1; Rho-associated protein kinase 1 [EC:2.7.11.39]
  K17388 ROCK2; Rho-associated protein kinase 2 [EC:2.7.11.39]
  K16307 CDC42BP; serine/threonine-protein kinase MRCK [EC:2.7.11.1]
  K16308 CIT; citron Rho-interacting kinase [EC:2.7.11.35]
GRK family [OT]
  K00909 GRK1_7; rhodopsin kinase [EC:2.7.11.14]
  K00910 ADRBK, GRK; beta-adrenergic-receptor kinase [EC:2.7.11.15]
  K08291 GRK4_5_6; G protein-coupled receptor kinase [EC:2.7.11.16]
Other
  K17529 SGK494; uncharacterized serine/threonine-protein kinase SgK494 [EC:2.7.11.1]
  K20714 OXI1; serine/threonine-protein kinase OXI1 [EC:2.7.11.1]
  K20715 PHOT; phototropin [EC:2.7.11.1]

Serine/threonine kinases: CAMK group:
CAMK1 family [OT]
  K08794 CAMK1; calcium/calmodulin-dependent protein kinase I [EC:2.7.11.17]
  K05869 CAMK4; calcium/calmodulin-dependent protein kinase IV [EC:2.7.11.17]
  K08795 PNCK; pregnancy upregulated non-ubiquitously expressed CaM kinase [EC:2.7.11.17]
  K08812 CAMKV; CaM kinase-like vesicle-associated [EC:2.7.11.-]
CAMK2 family
  K04515 CAMK2; calcium/calmodulin-dependent protein kinase (CaM kinase) II [EC:2.7.11.17]
CAMKL family
  K08796 BRSK; BR serine/threonine kinase [EC:2.7.11.1]
  K02216 CHEK1; serine/threonine-protein kinase CHEK1 [EC:2.7.11.1]
  K08797 HUNK; hormonally upregulated Neu-associated kinase [EC:2.7.11.1]
  K08798 MARK; MAP/microtubule affinity-regulating kinase [EC:2.7.11.1]
  K08799 MELK; maternal embryonic leucine zipper kinase [EC:2.7.11.1]
  K16310 NIM1; serine/threonine-protein kinase NIM1 [EC:2.7.11.1]
  K08800 NUAK; NUAK family, SNF1-like kinase [EC:2.7.11.1]
  K08801 PASK; PAS domain containing serine/threonine kinase [EC:2.7.11.1]
  K07198 PRKAA, AMPK; 5'-AMP-activated protein kinase, catalytic alpha subunit [EC:2.7.11.31]
  K19008 SIK1; serine/threonine-protein kinase SIK1 [EC:2.7.11.1]
  K16311 SIK2; serine/threonine-protein kinase SIK2 [EC:2.7.11.1]
  K19009 SIK3; serine/threonine-protein kinase SIK3 [EC:2.7.11.1]
  K08802 SNRK; SNF related kinase [EC:2.7.11.1]
  K07298 STK11, LKB1; serine/threonine-protein kinase 11 [EC:2.7.11.1]
  K14498 SNRK2; serine/threonine-protein kinase SRK2 [EC:2.7.11.1]
  K12761 SNF1; carbon catabolite-derepressing protein kinase [EC:2.7.11.1]
  K18639 KCC4; serine/threonine-protein kinase KCC4 [EC:2.7.11.1]
  K06668 GIN4; serine/threonine-protein kinase GIN4 [EC:2.7.11.-]
  K02515 HSL1; serine/threonine-protein kinase HSL1, negative regulator of Swe1 kinase [EC:2.7.11.-]
  K18680 CDR1; mitosis inducer protein kinase Cdr1 [EC:2.7.11.1]
  K18679 CDR2; mitosis inducer protein kinase Cdr2 [EC:2.7.11.1]
  K19852 KIN1_2; serine/threonine protein kinase KIN1/2 [EC:2.7.11.1]
  K28035 NPR, HAL; NPR/Hal family protein kinase [EC:2.7.11.1]
DAPK family
  K08803 DAPK; death-associated protein kinase [EC:2.7.11.1]
  K08804 STK17; serine/threonine kinase 17 [EC:2.7.11.1]
DCAMKL family
  K08805 DCLK1_2; doublecortin-like kinase 1/2 [EC:2.7.11.1]
  K17530 DCLK3; doublecortin-like kinase 3 [EC:2.7.11.1]
MAPKAPK family [OT]
  K04443 MAPKAPK2; mitogen-activated protein kinase-activated protein kinase 2 [EC:2.7.11.1]
  K04444 MAPKAPK3; mitogen-activated protein kinase-activated protein kinase 3 [EC:2.7.11.1]
  K04442 MAPKAPK5, PRAK; mitogen-activated protein kinase-activated protein kinase 5 [EC:2.7.11.1]
  K04372 MKNK, MNK; MAP kinase interacting serine/threonine kinase [EC:2.7.11.1]
MLCK family
  K00907 MYLK; myosin-light-chain kinase [EC:2.7.11.18]
  K12567 TTN; titin [EC:2.7.11.1]
PHK family
  K00871 PHKG; phosphorylase kinase gamma subunit [EC:2.7.11.19]
PIM family [OT]
  K04702 PIM1; proto-oncogene serine/threonine-protein kinase Pim-1 [EC:2.7.11.1]
  K08806 PIM2; proto-oncogene serine/threonine-protein kinase Pim-2 [EC:2.7.11.1]
  K08807 PIM3; proto-oncogene serine/threonine-protein kinase Pim-3 [EC:2.7.11.1]
PKD family
  K06070 PKD; protein kinase D [EC:2.7.11.13]
PSK family
  K08808 PSKH; protein serine kinase H [EC:2.7.11.1]
RAD53 family
  K06641 CHEK2; serine/threonine-protein kinase CHEK2 [EC:2.7.11.1]
  K12776 MEK1; meiosis-specific serine/threonine-protein kinase MEK1 [EC:2.7.11.1]
Trio family [OT]
  K08809 SPEG; striated muscle-specific serine/threonine protein kinase [EC:2.7.11.1]
  K08810 TRIO; triple functional domain protein [EC:2.7.11.1]
  K15048 KALRN; kalirin [EC:2.7.11.1]
  K17531 OBSCN, ARHGEF30; obscurin-RhoGEF [EC:2.7.11.1]
TSSK family
  K08811 TSSK, STK22; testis-specific serine kinase [EC:2.7.11.1]
CDPK family
  K13412 CPK; calcium-dependent protein kinase [EC:2.7.11.1]
CASK family
  K06103 CASK; calcium/calmodulin-dependent serine protein kinase [EC:2.7.11.1]
Trbl family
  K08814 TRIB1_2; tribbles homolog 1/2
  K19518 TRIB3; tribbles homolog 3
Other
  K08813 STK33; serine/threonine kinase 33 [EC:2.7.11.1]
  K16312 STK40, SHIK; serine/threonine-protein kinase 40 [EC:2.7.11.1]
  K23785 RCK2, CLK1; serine/threonine-protein kinase RCK2 [EC:2.7.11.1]

Serine/threonine kinases: CK1 group:
CK1 family [OT]
  K08957 CSNK1A; casein kinase 1, alpha [EC:2.7.11.1]
  K08958 CSNK1G; casein kinase 1, gamma [EC:2.7.11.1]
  K08959 CSNK1D; casein kinase 1, delta [EC:2.7.11.1]
  K08960 CSNK1E; casein kinase 1, epsilon [EC:2.7.11.1]
  K02218 CSNK1, CKI; casein kinase 1 [EC:2.7.11.1]
  K19830 YCK3; casein kinase I homolog 3 [EC:2.7.11.1]
  K14758 HRR25; casein kinase I homolog HRR25 [EC:2.7.11.1]
TTBK family
  K08815 TTBK; tau tubulin kinase [EC:2.7.11.26]
VRK family
  K08816 VRK; vaccinia related kinase [EC:2.7.11.1]

Serine/threonine kinases: CMGC group:
CDK family
  K08817 CDK20, CCRK; cyclin-dependent kinase 20 [EC:2.7.11.22]
  K08818 CDC2L; cell division cycle 2-like [EC:2.7.11.22]
  K02087 CDK1, CDC2; cyclin-dependent kinase 1 [EC:2.7.11.22 2.7.11.23]
  K02206 CDK2; cyclin-dependent kinase 2 [EC:2.7.11.22]
  K02088 CDK3; cyclin-dependent kinase 3 [EC:2.7.11.22]
  K02089 CDK4; cyclin-dependent kinase 4 [EC:2.7.11.22]
  K02090 CDK5; cyclin-dependent kinase 5 [EC:2.7.11.22]
  K02091 CDK6; cyclin-dependent kinase 6 [EC:2.7.11.22]
  K02202 CDK7; cyclin-dependent kinase 7 [EC:2.7.11.22 2.7.11.23]
  K02208 CDK8_11; cyclin-dependent kinase 8/11 [EC:2.7.11.22 2.7.11.23]
  K02211 CDK9; cyclin-dependent kinase 9 [EC:2.7.11.22 2.7.11.23]
  K02449 CDK10; cyclin-dependent kinase 10 [EC:2.7.11.22]
  K08819 CDK12_13; cyclin-dependent kinase 12/13 [EC:2.7.11.22 2.7.11.23]
  K08821 CDK14, PFTK1; cyclin-dependent kinase 14 [EC:2.7.11.22]
  K15594 CDK15, PFTK2; cyclin-dependent kinase 15 [EC:2.7.11.22]
  K08820 CDK16, PCTK1; cyclin-dependent kinase 16 [EC:2.7.11.22]
  K15595 CDK17, PCTK2; cyclin-dependent kinase 17 [EC:2.7.11.22]
  K15596 CDK18, PCTK3; cyclin-dependent kinase 18 [EC:2.7.11.22]
  K07760 CDK; cyclin-dependent kinase [EC:2.7.11.22]
  K15562 BUR1, SGV1; serine/threonine-protein kinase BUR1 [EC:2.7.11.22 2.7.11.23]
  K00916 CTK1; CTD kinase subunit alpha [EC:2.7.11.22 2.7.11.23]
MAPK family [OT]
  K04371 ERK, MAPK1_3; mitogen-activated protein kinase 1/3 [EC:2.7.11.24]
  K06855 MAPK4_6; mitogen-activated protein kinase 4/6 [EC:2.7.11.24]
  K04464 MAPK7; mitogen-activated protein kinase 7 [EC:2.7.11.24]
  K19603 MAPK15; mitogen-activated protein kinase 15 [EC:2.7.11.24]
  K04440 JNK; mitogen-activated protein kinase 8/9/10 (c-Jun N-terminal kinase) [EC:2.7.11.24]
  K04441 P38; p38 MAP kinase [EC:2.7.11.24]
  K04468 NLK; nemo like kinase [EC:2.7.11.24]
  K20535 MPK1_2; mitogen-activated protein kinase 1/2 [EC:2.7.11.24]
  K20536 MPK3; mitogen-activated protein kinase 3 [EC:2.7.11.24]
  K20600 MPK4; mitogen-activated protein kinase 4 [EC:2.7.11.24]
  K14512 MPK6; mitogen-activated protein kinase 6 [EC:2.7.11.24]
  K20537 MPK7_14; mitogen-activated protein kinase 7/14 [EC:2.7.11.24]
  K20538 MPK8; mitogen-activated protein kinase 8 [EC:2.7.11.24]
  K08293 SMK1; sporulation-specific mitogen-activated protein kinase SMK1 [EC:2.7.11.24]
GSK family [OT]
  K08822 GSK3A; glycogen synthase kinase 3 alpha [EC:2.7.11.26]
  K03083 GSK3B; glycogen synthase kinase 3 beta [EC:2.7.11.26]
  K27413 ASK1_3_5; shaggy-related protein kinase [EC:2.7.11.1]
  K27414 ASK2_8; shaggy-related protein kinase [EC:2.7.11.1]
  K14502 ASK6_7_9, BIN2; shaggy-related protein kinase (protein brassinosteroid insensitive 2) [EC:2.7.11.1]
  K12766 MDS1, RIM11; serine/threonine-protein kinase MDS1/RIM11 [EC:2.7.11.1]
CLK family
  K23561 CLK1_4; dual specificity protein kinase CLK1/4 [EC:2.7.12.1]
  K08823 CLK2_3; dual specificity protein kinase CLK2/3 [EC:2.7.12.1]
CDKL family
  K08824 CDKL; cyclin-dependent kinase-like [EC:2.7.11.22]
DYRK family [OT]
  K08825 DYRK1; dual specificity tyrosine-phosphorylation-regulated kinase 1 [EC:2.7.12.1]
  K18669 DYRK2_3_4; dual specificity tyrosine-phosphorylation-regulated kinase 2/3/4 [EC:2.7.12.1]
  K18670 YAK1; dual specificity protein kinase YAK1 [EC:2.7.12.1]
  K08826 HIPK; homeodomain interacting protein kinase [EC:2.7.11.1]
  K08827 PRPF4B; serine/threonine-protein kinase PRP4 [EC:2.7.11.1]
RCK family [OT]
  K08828 ICK; intestinal cell (MAK-like) kinase [EC:2.7.11.22]
  K08829 MAK; male germ cell-associated kinase [EC:2.7.11.22]
  K08830 RAGE, MOK; renal tumor antigen [EC:2.7.11.22]
  K12765 IME2; meiosis induction protein kinase IME2/SME1 [EC:2.7.11.1]
SRPK family [OT]
  K15409 SRPK1; serine/threonine-protein kinase SRPK1 [EC:2.7.11.1]
  K08831 SRPK2; serine/threonine-protein kinase SRPK2 [EC:2.7.11.1]
  K08832 SRPK3, STK23; serine/threonine-protein kinase SRPK3 [EC:2.7.11.1]

Serine/threonine kinases: STE group:
STE7 family
  K04368 MAP2K1, MEK1; mitogen-activated protein kinase kinase 1 [EC:2.7.12.2]
  K04369 MAP2K2, MEK2; mitogen-activated protein kinase kinase 2 [EC:2.7.12.2]
  K04432 MAP2K3, MKK3; mitogen-activated protein kinase kinase 3 [EC:2.7.12.2]
  K04430 MAP2K4, MKK4; mitogen-activated protein kinase kinase 4 [EC:2.7.12.2]
  K04463 MAP2K5, MEK5; mitogen-activated protein kinase kinase 5 [EC:2.7.12.2]
  K04433 MAP2K6, MKK6; mitogen-activated protein kinase kinase 6 [EC:2.7.12.2]
  K04431 MAP2K7, MKK7; mitogen-activated protein kinase kinase 7 [EC:2.7.12.2]
  K08294 MKK1_2; mitogen-activated protein kinase kinase [EC:2.7.12.2]
  K11226 STE7; mitogen-activated protein kinase kinase [EC:2.7.12.2]
  K11227 PBS2; mitogen-activated protein kinase kinase [EC:2.7.12.2]
  K19763 JKK1; dual specificity mitogen-activated protein kinase kinase JKK-1 [EC:2.7.12.2]
  K20602 MEK1, MKK1; mitogen-activated protein kinase kinase 1 [EC:2.7.12.2]
  K20603 MKK2; mitogen-activated protein kinase kinase 2 [EC:2.7.12.2]
  K20607 MKK3; mitogen-activated protein kinase kinase 3 [EC:2.7.12.2]
  K13413 MKK4_5; mitogen-activated protein kinase kinase 4/5 [EC:2.7.12.2]
  K20604 MKK9; mitogen-activated protein kinase kinase 9 [EC:2.7.12.2]
STE20 family
  K04408 MAP4K1, HPK1; mitogen-activated protein kinase kinase kinase kinase 1 [EC:2.7.11.1]
  K04414 MAP4K2, GCK; mitogen-activated protein kinase kinase kinase kinase 2 [EC:2.7.11.1]
  K04406 MAP4K3, GLK; mitogen-activated protein kinase kinase kinase kinase 3 [EC:2.7.11.1]
  K04407 MAP4K4, HGK; mitogen-activated protein kinase kinase kinase kinase 4 [EC:2.7.11.1]
  K08833 MAP4K5, KHS1; mitogen-activated protein kinase kinase kinase kinase 5 [EC:2.7.11.1]
  K04413 MINK; misshapen/NIK-related kinase [EC:2.7.11.1]
  K08840 TNIK; TRAF2 and NCK interacting kinase [EC:2.7.11.1]
  K16313 NRK; Nik-related protein kinase [EC:2.7.11.1]
  K08834 MYO3, DFNB30; myosin III [EC:2.7.11.1]
  K08835 OXSR1, STK39; serine/threonine-protein kinase OSR1/STK39 [EC:2.7.11.1]
  K04409 PAK1; p21-activated kinase 1 [EC:2.7.11.1]
  K04410 PAK2; p21-activated kinase 2 [EC:2.7.11.1]
  K05733 PAK3, MRX30; p21-activated kinase 3 [EC:2.7.11.1]
  K05734 PAK4; p21-activated kinase 4 [EC:2.7.11.1]
  K05736 PAK5, PAK7; p21-activated kinase 5 [EC:2.7.11.1]
  K05735 PAK6; p21-activated kinase 6 [EC:2.7.11.1]
  K19833 CLA4; serine/threonine-protein kinase CLA4 [EC:2.7.11.1]
  K08836 SLK; STE20-like kinase [EC:2.7.11.1]
  K08837 STK10, LOK; serine/threonine kinase 10 [EC:2.7.11.1]
  K08271 STRADA, LYK5; STE20-related kinase adapter protein alpha
  K17532 STRADB; STE20-related kinase adapter protein beta
  K04412 STK3, MST2; serine/threonine kinase 3
  K04411 STK4, MST1; serine/threonine kinase 4
  K08838 STK24_25_MST4; serine/threonine-protein kinase 24/25/MST4 [EC:2.7.11.1]
  K04429 TAO; thousand and one amino acid protein kinase [EC:2.7.11.1]
  K12771 SPS1; sporulation-specific protein 1 [EC:2.7.11.1]
STE11 family
  K04416 MAP3K1, MEKK1; mitogen-activated protein kinase kinase kinase 1 [EC:2.7.11.25]
  K04420 MAP3K2, MEKK2; mitogen-activated protein kinase kinase kinase 2 [EC:2.7.11.25]
  K04421 MAP3K3, MEKK3; mitogen-activated protein kinase kinase kinase 3 [EC:2.7.11.25]
  K04428 MAP3K4, MEKK4; mitogen-activated protein kinase kinase kinase 4 [EC:2.7.11.25]
  K04426 MAP3K5, ASK1; mitogen-activated protein kinase kinase kinase 5 [EC:2.7.11.25]
  K04425 MAP3K6, ASK2; mitogen-activated protein kinase kinase kinase 6 [EC:2.7.11.25]
  K13986 MAP3K15; mitogen-activated protein kinase kinase kinase 15 [EC:2.7.11.25]
  K17533 MAP3K19, YSK4; mitogen-activated protein kinase kinase kinase 19 [EC:2.7.11.25]
  K13414 MEKK1; mitogen-activated protein kinase kinase kinase 1 [EC:2.7.11.25]
  K20605 MEKK2; mitogen-activated protein kinase kinase kinase 2 [EC:2.7.11.25]
  K20606 ANP1; mitogen-activated protein kinase kinase kinase ANP1 [EC:2.7.11.25]
  K20716 MAPKKK17_18; mitogen-activated protein kinase kinase kinase 17/18
  K20717 YDA; mitogen-activated protein kinase kinase kinase YODA [EC:2.7.11.25]
  K11228 STE11; mitogen-activated protein kinase kinase kinase [EC:2.7.11.25]
Other
  K04415 MAP3K8, COT; mitogen-activated protein kinase kinase kinase 8 [EC:2.7.11.25]
  K04466 MAP3K14, NIK; mitogen-activated protein kinase kinase kinase 14 [EC:2.7.11.25]
  K11229 BCK1; mitogen-activated protein kinase kinase kinase [EC:2.7.11.25]
  K11230 SSK2; mitogen-activated protein kinase kinase kinase [EC:2.7.11.25]

Serine/threonine kinases: TKL group:
IRAK family
  K04730 IRAK1; interleukin-1 receptor-associated kinase 1 [EC:2.7.11.1]
  K04731 IRAK2; interleukin-1 receptor-associated kinase 2 [EC:2.7.11.1]
  K04732 IRAK3; interleukin-1 receptor-associated kinase 3 [EC:2.7.11.1]
  K04733 IRAK4; interleukin-1 receptor-associated kinase 4 [EC:2.7.11.1]
  K13415 BRI1; protein brassinosteroid insensitive 1 [EC:2.7.10.1 2.7.11.1]
  K13416 BAK1; brassinosteroid insensitive 1-associated receptor kinase 1 [EC:2.7.10.1 2.7.11.1]
  K13417 SERK4, BKK1; somatic embryogenesis receptor kinase 4 [EC:2.7.10.1 2.7.11.1]
  K13418 SERK1; somatic embryogenesis receptor kinase 1 [EC:2.7.10.1 2.7.11.1]
  K13420 FLS2; LRR receptor-like serine/threonine-protein kinase FLS2 [EC:2.7.11.1]
  K13428 EFR; LRR receptor-like serine/threonine-protein kinase EFR [EC:2.7.11.1]
  K20718 ER; LRR receptor-like serine/threonine-protein kinase ERECTA [EC:2.7.11.1]
  K14500 BSK; BR-signaling kinase [EC:2.7.11.1]
  K00924 TMK; receptor protein kinase TMK [EC:2.7.11.1]
  K27625 PSKR1; phytosulfokine receptor 1 [EC:2.7.11.1 4.6.1.2]
  K27626 PSKR2; phytosulfokine receptor 2 [EC:2.7.11.1]
  K28089 PEPR; leucine-rich repeat receptor-like protein kinase PEPR [EC:2.7.11.1 4.6.1.2]
  K28077 PRK; pollen receptor-like kinase [EC:2.7.11.1]
LISK family [OT]
  K05743 LIMK1; LIM domain kinase 1 [EC:2.7.11.1]
  K05744 LIMK2; LIM domain kinase 2 [EC:2.7.11.1]
  K08841 TESK1; testis-specific kinase 1 [EC:2.7.12.1]
  K08842 TESK2; testis-specific kinase 2 [EC:2.7.12.1]
LRRK family
  K08843 LRRK1; leucine-rich repeat kinase 1 [EC:2.7.11.1]
  K08844 LRRK2; leucine-rich repeat kinase 2 [EC:2.7.11.1]
MLK family
  K04427 MAP3K7, TAK1; mitogen-activated protein kinase kinase kinase 7 [EC:2.7.11.25]
  K04417 MAP3K9, MLK1; mitogen-activated protein kinase kinase kinase 9 [EC:2.7.11.25]
  K04418 MAP3K10, MLK2; mitogen-activated protein kinase kinase kinase 10 [EC:2.7.11.25]
  K04419 MAP3K11, MLK3; mitogen-activated protein kinase kinase kinase 11 [EC:2.7.11.25]
  K17534 MLK4, KIAA1804; mitogen-activated protein kinase kinase kinase MLK4 [EC:2.7.11.25]
  K04424 ZAK, MLTK; sterile alpha motif and leucine zipper containing kinase AZK [EC:2.7.11.25]
  K04423 MAP3K12, MUK; mitogen-activated protein kinase kinase kinase 12 [EC:2.7.11.25]
  K04422 MAP3K13, LZK; mitogen-activated protein kinase kinase kinase 13 [EC:2.7.11.25]
  K17535 TNNI3K; serine/threonine-protein kinase TNNI3K [EC:2.7.11.1]
  K06272 ILK; integrin-linked kinase [EC:2.7.11.1]
RAF family [OT]
  K08845 ARAF, ARAF1; A-Raf proto-oncogene serine/threonine-protein kinase [EC:2.7.11.1]
  K04365 BRAF; B-Raf proto-oncogene serine/threonine-protein kinase [EC:2.7.11.1]
  K04366 RAF1; RAF proto-oncogene serine/threonine-protein kinase [EC:2.7.11.1]
  K14958 KSR1; kinase suppressor of Ras 1
  K18529 KSR2; kinase suppressor of Ras 2 [EC:2.7.11.1]
  K14510 CTR1; serine/threonine-protein kinase CTR1 [EC:2.7.11.1]
RIPK family [OT]
  K02861 RIPK1, RIP1; receptor-interacting serine/threonine-protein kinase 1 [EC:2.7.11.1]
  K08846 RIPK2; receptor-interacting serine/threonine-protein kinase 2 [EC:2.7.11.1]
  K08847 RIPK3; receptor-interacting serine/threonine-protein kinase 3 [EC:2.7.11.1]
  K08848 RIPK4; receptor-interacting serine/threonine-protein kinase 4 [EC:2.7.11.1]
  K16289 ANKK1; ankyrin repeat and protein kinase domain-containing protein 1 [EC:2.7.11.1]
  K16279 KEG; E3 ubiquitin-protein ligase KEG [EC:2.7.11.1 2.3.2.27]
Other
  K08849 MLKL; mixed lineage kinase domain-like [EC:2.7.11.1]

Serine/threonine kinases: Other:
RGC family [OT]
  K12323 NPR1, ANPRA; atrial natriuretic peptide receptor 1 [EC:4.6.1.2]
  K12324 NPR2, ANPRB; atrial natriuretic peptide receptor 2 [EC:4.6.1.2]
  K12320 GUCY2C; heat-stable enterotoxin receptor [EC:4.6.1.2]
  K12321 GUCY2D_E; guanylate cyclase 2D/E [EC:4.6.1.2]
  K12322 GUCY2F; guanylate cyclase 2F [EC:4.6.1.2]
BUB family
  K02178 BUB1; checkpoint serine/threonine-protein kinase [EC:2.7.11.1]
  K06637 BUB1B, BUBR1, MAD3L; mitotic checkpoint serine/threonine-protein kinase BUB1 beta [EC:2.7.11.1]
Bud32 family
  K08851 TP53RK, PRPK, BUD32; TP53 regulating kinase and related kinases [EC:2.7.11.1]
  K15904 kae1-bud32; bifunctional N6-L-threonylcarbamoyladenine synthase / protein kinase Bud32 [EC:2.3.1.234 2.7.11.1]
CAMKK family
  K00908 CAMKK1; calcium/calmodulin-dependent protein kinase kinase 1 [EC:2.7.11.17]
  K07359 CAMKK2; calcium/calmodulin-dependent protein kinase kinase 2 [EC:2.7.11.17]
CDC7 family
  K02214 CDC7; cell division control protein 7 [EC:2.7.11.1]
CK2 family
  K03097 CSNK2A; casein kinase II subunit alpha [EC:2.7.11.1]
Haspin family
  K16315 GSG2; serine/threonine-protein kinase haspin [EC:2.7.11.1]
IKK family [OT]
  K04467 IKBKA, IKKA, CHUK; inhibitor of nuclear factor kappa-B kinase subunit alpha [EC:2.7.11.10]
  K07209 IKBKB, IKKB; inhibitor of nuclear factor kappa-B kinase subunit beta [EC:2.7.11.10]
  K07210 IKBKG, IKKG, NEMO; inhibitor of nuclear factor kappa-B kinase subunit gamma
  K07211 IKBKE, IKKE; inhibitor of nuclear factor kappa-B kinase subunit epsilon [EC:2.7.11.10]
  K05410 TBK1; TANK-binding kinase 1 [EC:2.7.11.10]
IRE family
  K08852 ERN1; serine/threonine-protein kinase/endoribonuclease IRE1 [EC:2.7.11.1 3.1.26.-]
  K11715 ERN2; serine/threonine-protein kinase/endoribonuclease IRE2 [EC:2.7.11.1 3.1.26.-]
MOS family
  K04367 MOS; proto-oncogene serine/threonine-protein kinase mos [EC:2.7.11.1]
NAK family [OT]
  K08853 AAK; AP2-associated kinase [EC:2.7.11.1]
  K08854 BMP2K, BIKE; BMP2 inducible kinase [EC:2.7.11.1]
  K08855 GAK; cyclin G-associated kinase [EC:2.7.11.1]
  K08856 STK16; serine/threonine kinase 16 [EC:2.7.11.1]
NEK family
  K08857 NEK1_4_5; serine/threonine-protein kinase Nek1/4/5 [EC:2.7.11.1]
  K20872 NEK2; serine/threonine-protein kinase Nek2 [EC:2.7.11.1]
  K20873 NEK3; serine/threonine-protein kinase Nek3 [EC:2.7.11.1]
  K20875 NEK6; serine/threonine-protein kinase Nek6 [EC:2.7.11.34]
  K20876 NEK7; serine/threonine-protein kinase Nek7 [EC:2.7.11.34]
  K20877 NEK8; serine/threonine-protein kinase Nek8 [EC:2.7.11.1]
  K20878 NEK9, NERCC1; serine/threonine-protein kinase Nek9 [EC:2.7.11.38]
  K20879 NEK10; serine/threonine-protein kinase Nek10 [EC:2.7.11.1]
  K20880 NEK11; serine/threonine-protein kinase Nek11 [EC:2.7.11.1]
NKF1 family
  K08858 SBK; serine/threonine-protein kinase SBK [EC:2.7.11.1]
NKF2 family
  K05688 PINK1; PTEN induced putative kinase 1 [EC:2.7.11.1]
NKF3 family
  K17537 SGK223; tyrosine-protein kinase SgK223 [EC:2.7.10.2]
  K17538 PEAK1, SGK269; pseudopodium-enriched atypical kinase 1 [EC:2.7.10.2]
NKF4 family
  K08859 STK35, PDIK1, CLIK1; serine/threonine kinase 35 [EC:2.7.11.1]
  K17539 PDIK1L, CLIK1L; serine/threonine-protein kinase PDIK1L [EC:2.7.11.1]
NKF5 family
  K17540 TEX14, SGK307; inactive serine/threonine-protein kinase TEX14
NRBP family
  K08875 NRBP; nuclear receptor-binding protein
PEK family [OT]
  K16194 EIF2AK1; eukaryotic translation initiation factor 2-alpha kinase 1 [EC:2.7.11.1]
  K16195 EIF2AK2; eukaryotic translation initiation factor 2-alpha kinase 2 [EC:2.7.11.1]
  K08860 EIF2AK3, PERK; eukaryotic translation initiation factor 2-alpha kinase 3 [EC:2.7.11.1]
  K16196 EIF2AK4, GCN2; eukaryotic translation initiation factor 2-alpha kinase 4 [EC:2.7.11.1]
PLK family [OT]
  K06631 PLK1; polo-like kinase 1 [EC:2.7.11.21]
  K08861 PLK2; polo-like kinase 2 [EC:2.7.11.21]
  K08862 PLK3, CNK; polo-like kinase 3 [EC:2.7.11.21]
  K08863 PLK4; polo-like kinase 4 [EC:2.7.11.21]
SCY1 family [OT]
  K08876 SCYL1; SCY1-like protein 1
  K17541 SCYL2; SCY1-like protein 2
  K17542 SCYL3; SCY1-like protein 3
Slob family
  K17543 PXK; PX domain-containing protein kinase-like protein
TBCK family
  K17544 TBCK; TBC domain-containing protein kinase-like protein
TLK family
  K08864 TLK; tousled-like kinase [EC:2.7.11.1]
TOPK family
  K08865 PBK; PDZ-binding kinase [EC:2.7.12.2]
TTK family
  K08866 TTK, MPS1; serine/threonine-protein kinase TTK/MPS1 [EC:2.7.12.1]
ULK family [OT]
  K06228 FU; fused [EC:2.7.11.1]
  K21357 ULK1; serine/threonine-protein kinase ULK1 [EC:2.7.11.1]
  K08269 ULK2, ATG1; serine/threonine-protein kinase ULK2 [EC:2.7.11.1]
  K21358 ULK3; serine/threonine-protein kinase ULK3 [EC:2.7.11.1]
  K17545 ULK4; serine/threonine-protein kinase ULK4 [EC:2.7.11.1]
VPS15 family
  K08333 PIK3R4, VPS15; phosphoinositide-3-kinase, regulatory subunit 4 [EC:2.7.11.1]
WEE family
  K06633 PKMYT; membrane-associated tyrosine- and threonine-specific cdc2-inhibitory kinase [EC:2.7.11.1]
  K06632 WEE1; wee1-like protein kinase [EC:2.7.11.1]
Wnk family
  K08867 WNK, PRKWNK; WNK lysine deficient protein kinase [EC:2.7.11.1]
ABC1 family
  K08869 ADCK, ABC1; aarF domain-containing kinase
Alpha family [OT]
  K08868 ALPK; alpha-kinase
  K04981 TRPM6, CHAK2; transient receptor potential cation channel subfamily M member 6 [EC:2.7.11.1]
  K04982 TRPM7, CHAK1; transient receptor potential cation channel subfamily M member 7 [EC:2.7.11.1]
  K08292 EEF2K; elongation factor 2 kinase [EC:2.7.11.20]
BCR family
  K08878 BCR1, BCR; breakpoint cluster region protein [EC:2.7.11.1]
BRD family [OT]

This hierarchy is Protein Kinases.
KEGG BRITE hierarchy ko01001
